Poly I-C
Rattus norvegicus, Comparative Toxicogenomics Database, MeSH D011070

Poly I-C results in increased expression of mRNA:
- Ccl2, Cxcl1, Cxcl2, Hmox1, Hsp90aa1, Hspa1a, Hspa8, Ifng, Il10, Il1b, Il6, Nos2, Sod2, Tnf, Txn1 (PMID 23939143)
- Cnr2, Gfap, Itgam (PMID 27317300)
- Cxcl10, Ifna1, Irf7 (PMID 28726298)
- Ifnb1 (PMID 24423102)

Poly I-C results in decreased expression of mRNA:
- Cat, Cyp2c11, Cyp2c6, Cyp2c7, Cyp3a23-3a1, Gsr, Ugt2b1 (PMID 23939143)
- Pkib, Spag6, Twist1 (PMID 26923065)

Poly I-C affects the methylation of promoter:
- Arc, Bdnf, Egr1 (PMID 32843831)

Poly I-C results in increased expression of protein:
- Itgam (PMID 27317300)
- Tnf (PMID 24423102)

Poly I-C results in decreased expression of protein:
- Gad1 (PMID 31202911)

Poly I-C results in increased activity of protein:
- Tlr3 (PMID 24423102)

Interactions in context:
- [Poly I-C co-treated with HU 211] results in decreased expression of ABHD2 mRNA (PMID 26923065)
- [Poly I-C co-treated with HU 211] results in decreased expression of ABLIM1 mRNA (PMID 26923065)
- [Poly I-C co-treated with HU 211] results in increased expression of ACADS mRNA (PMID 26923065)
- [Poly I-C co-treated with HU 211] results in decreased expression of ADAM10 mRNA (PMID 26923065)
- [Poly I-C co-treated with HU 211] results in decreased expression of AHCYL1 mRNA (PMID 26923065)
- [Poly I-C co-treated with HU 211] results in decreased expression of AKAP5 mRNA (PMID 26923065)
- [Poly I-C co-treated with HU 211] results in decreased expression of APP mRNA (PMID 26923065)
- [Poly I-C co-treated with HU 211] results in decreased expression of ARFGEF3 mRNA (PMID 26923065)
- [Poly I-C co-treated with HU 211] results in increased expression of ARG2 mRNA (PMID 26923065)
- [Poly I-C co-treated with HU 211] results in increased expression of ARHGAP11A mRNA (PMID 26923065)
- [Poly I-C co-treated with HU 211] results in decreased expression of ARHGAP44 mRNA (PMID 26923065)
- [Poly I-C co-treated with HU 211] results in increased expression of ARHGAP9 mRNA (PMID 26923065)
- [Poly I-C co-treated with HU 211] results in decreased expression of ARHGEF12 mRNA (PMID 26923065)
- [Poly I-C co-treated with HU 211] results in decreased expression of ARHGEF7 mRNA (PMID 26923065)
- [Poly I-C co-treated with HU 211] results in decreased expression of ARSB mRNA (PMID 26923065)
- [Poly I-C co-treated with HU 211] results in increased expression of ART3 mRNA (PMID 26923065)
- [Poly I-C co-treated with HU 211] results in decreased expression of ATP2B2 mRNA (PMID 26923065)
- [Poly I-C co-treated with HU 211] results in decreased expression of ATXN3 mRNA (PMID 26923065)
- [Poly I-C co-treated with HU 211] results in increased expression of BCL2A1 mRNA (PMID 26923065)
- [Poly I-C co-treated with HU 211] results in increased expression of BIRC6 mRNA (PMID 26923065)
- [Poly I-C co-treated with HU 211] results in increased expression of BLMH mRNA (PMID 26923065)
- [Poly I-C co-treated with HU 211] results in decreased expression of BLTP1 mRNA (PMID 26923065)
- [Poly I-C co-treated with HU 211] results in increased expression of BOLA2-PS4 mRNA (PMID 26923065)
- [Poly I-C co-treated with HU 211] results in decreased expression of BRMS1L mRNA (PMID 26923065)
- [Poly I-C co-treated with HU 211] results in decreased expression of BROX mRNA (PMID 26923065)
- [Poly I-C co-treated with HU 211] results in increased expression of C10H16ORF90 mRNA (PMID 26923065)
- [Poly I-C co-treated with HU 211] results in increased expression of C1QTNF7 mRNA (PMID 26923065)
- [Poly I-C co-treated with HU 211] results in increased expression of CA3 mRNA (PMID 26923065)
- [Poly I-C co-treated with HU 211] results in increased expression of CAGE1 mRNA (PMID 26923065)
- [Poly I-C co-treated with HU 211] results in decreased expression of CAV1 mRNA (PMID 26923065)
- [Poly I-C co-treated with HU 211] results in increased expression of CBX1 mRNA (PMID 26923065)
- [Poly I-C co-treated with HU 211] results in decreased expression of CBX6 mRNA (PMID 26923065)
- [Poly I-C co-treated with HU 211] results in increased expression of CCDC113 mRNA (PMID 26923065)
- [Poly I-C co-treated with HU 211] results in decreased expression of CELF1 mRNA (PMID 26923065)
- [Poly I-C co-treated with HU 211] results in increased expression of CFP mRNA (PMID 26923065)
- [Poly I-C co-treated with HU 211] results in decreased expression of CHSY1 mRNA (PMID 26923065)
- [Poly I-C co-treated with HU 211] results in increased expression of CIBAR2 mRNA (PMID 26923065)
- [Poly I-C co-treated with HU 211] results in increased expression of CLCC1 mRNA (PMID 26923065)
- [Poly I-C co-treated with HU 211] results in increased expression of CLEC14A mRNA (PMID 26923065)
- [Poly I-C co-treated with HU 211] results in decreased expression of CLIP3 mRNA (PMID 26923065)
- [Poly I-C co-treated with HU 211] results in decreased expression of CNNM1 mRNA (PMID 26923065)
- Cannabidiol inhibits the reaction [Poly I-C inhibits the reaction [Rimonabant binds to CNR1 protein]] (PMID 31202911)
- Poly I-C inhibits the reaction [Rimonabant binds to CNR1 protein] (PMID 31202911)
- [Poly I-C co-treated with HU 211] results in decreased expression of CNTN1 mRNA (PMID 26923065)
- [Poly I-C co-treated with HU 211] results in increased expression of CRABP1 mRNA (PMID 26923065)
- [Poly I-C co-treated with HU 211] results in decreased expression of CTTNBP2 mRNA (PMID 26923065)
- cyclohexyl carbamic acid 3'-carbamoylbiphenyl-3-yl ester inhibits the reaction [Poly I-C results in increased expression of CXCL10 mRNA] (PMID 28726298)
- [Poly I-C co-treated with HU 211] results in decreased expression of CYFIP2 mRNA (PMID 26923065)
- [Poly I-C co-treated with HU 211] results in decreased expression of CYRIA mRNA (PMID 26923065)
- [Poly I-C co-treated with HU 211] results in increased expression of CYSRT1 mRNA (PMID 26923065)
- [Poly I-C co-treated with HU 211] results in decreased expression of DAB1 mRNA (PMID 26923065)
- [Poly I-C co-treated with HU 211] results in increased expression of DBIL5 mRNA (PMID 26923065)
- [Poly I-C co-treated with HU 211] results in decreased expression of DCK mRNA (PMID 26923065)
- [Poly I-C co-treated with HU 211] results in decreased expression of DCUN1D3 mRNA (PMID 26923065)
- [Poly I-C co-treated with HU 211] results in decreased expression of DCUN1D4 mRNA (PMID 26923065)
- [Poly I-C co-treated with HU 211] results in decreased expression of DDX3X mRNA (PMID 26923065)
- [Poly I-C co-treated with HU 211] results in decreased expression of DLG1 mRNA (PMID 26923065)
- [Poly I-C co-treated with HU 211] results in decreased expression of EEA1 mRNA (PMID 26923065)
- [Poly I-C co-treated with HU 211] results in decreased expression of EPC2L1 mRNA (PMID 26923065)
- [Poly I-C co-treated with HU 211] results in decreased expression of FAM107A mRNA (PMID 26923065)
- [Poly I-C co-treated with HU 211] results in increased expression of FXYD3 mRNA (PMID 26923065)
- [Poly I-C co-treated with HU 211] results in decreased expression of FYTTD1 mRNA (PMID 26923065)
- [Poly I-C co-treated with HU 211] results in decreased expression of G3BP2 mRNA (PMID 26923065)
- [Poly I-C co-treated with HU 211] results in decreased expression of GABRA1 mRNA (PMID 26923065)
- [Poly I-C co-treated with HU 211] results in decreased expression of GABRB2 mRNA (PMID 26923065)
- [Poly I-C co-treated with HU 211] results in decreased expression of GABRG2 mRNA (PMID 26923065)
- Cannabidiol inhibits the reaction [Poly I-C results in decreased expression of GAD1 protein] (PMID 31202911)
- [Poly I-C co-treated with HU 211] results in decreased expression of GDAP1 mRNA (PMID 26923065)
- [Poly I-C co-treated with HU 211] results in decreased expression of GDI1 mRNA (PMID 26923065)
- [Poly I-C co-treated with HU 211] results in increased expression of GET3 mRNA (PMID 26923065)
- [Poly I-C co-treated with HU 211] results in decreased expression of GLCE mRNA (PMID 26923065)
- [Poly I-C co-treated with HU 211] results in decreased expression of GLRB mRNA (PMID 26923065)
- [Poly I-C co-treated with HU 211] results in decreased expression of GLYR1 mRNA (PMID 26923065)
- [Poly I-C co-treated with HU 211] results in decreased expression of GMFB mRNA (PMID 26923065)
- [Poly I-C co-treated with HU 211] results in increased expression of GMPPB mRNA (PMID 26923065)
- [Poly I-C co-treated with HU 211] results in decreased expression of GPATCH2L mRNA (PMID 26923065)
- [Poly I-C co-treated with HU 211] results in decreased expression of GPBP1 mRNA (PMID 26923065)
- [Poly I-C co-treated with HU 211] results in decreased expression of HEY2 mRNA (PMID 26923065)
- Diclofenac promotes the reaction [Poly I-C results in increased expression of HMOX1 mRNA] (PMID 23939143)
- [Poly I-C co-treated with HU 211] results in decreased expression of IBTK mRNA (PMID 26923065)
- MIR26A1 mRNA inhibits the reaction [Poly I-C results in increased expression of IFNB1 mRNA] (PMID 24423102)
- [Poly I-C co-treated with HU 211] results in increased expression of IGSF6 mRNA (PMID 26923065)
- cyclohexyl carbamic acid 3'-carbamoylbiphenyl-3-yl ester inhibits the reaction [Poly I-C results in increased expression of IRF7 mRNA] (PMID 28726298)
- [Poly I-C co-treated with HU 211] results in decreased expression of JCAD mRNA (PMID 26923065)
- [Poly I-C co-treated with HU 211] results in decreased expression of KCNA2 mRNA (PMID 26923065)
- [Poly I-C co-treated with HU 211] results in decreased expression of KCNIP4 mRNA (PMID 26923065)
- [Poly I-C co-treated with HU 211] results in decreased expression of KCNQ5 mRNA (PMID 26923065)
- [Poly I-C co-treated with HU 211] results in decreased expression of KIF5B mRNA (PMID 26923065)
- [Poly I-C co-treated with HU 211] results in decreased expression of KIF5C mRNA (PMID 26923065)
- [Poly I-C co-treated with HU 211] results in decreased expression of KPNA3 mRNA (PMID 26923065)
- [Poly I-C co-treated with HU 211] results in increased expression of LSM14B mRNA (PMID 26923065)
- [Poly I-C co-treated with HU 211] results in decreased expression of MAL2 mRNA (PMID 26923065)
- [Poly I-C co-treated with HU 211] results in decreased expression of MAPK4 mRNA (PMID 26923065)
- [Poly I-C co-treated with HU 211] results in decreased expression of MAPK9 mRNA (PMID 26923065)
- [Poly I-C co-treated with HU 211] results in decreased expression of MAPRE1 mRNA (PMID 26923065)
- [Poly I-C co-treated with HU 211] results in decreased expression of MARCHF7 mRNA (PMID 26923065)
- [Poly I-C co-treated with HU 211] results in decreased expression of MBLAC2 mRNA (PMID 26923065)
- [Poly I-C co-treated with HU 211] results in decreased expression of MBP mRNA (PMID 26923065)
- [Poly I-C co-treated with HU 211] results in decreased expression of MEF2C mRNA (PMID 26923065)
- [Poly I-C co-treated with HU 211] results in increased expression of MICOS13 mRNA (PMID 26923065)
- [Poly I-C co-treated with HU 211] results in decreased expression of MICU3 mRNA (PMID 26923065)
- MIR26A1 mRNA inhibits the reaction [Poly I-C results in increased activity of TLR3 protein] (PMID 24423102)
- MIR26A1 mRNA inhibits the reaction [Poly I-C results in increased expression of TNF mRNA] (PMID 24423102)
- MIR26A1 mRNA inhibits the reaction [Poly I-C results in increased expression of TNF protein] (PMID 24423102)
- [Poly I-C co-treated with HU 211] results in increased expression of MRPS15 mRNA (PMID 26923065)
- [Poly I-C co-treated with HU 211] results in decreased expression of MTPN mRNA (PMID 26923065)
- [Poly I-C co-treated with HU 211] results in decreased expression of MTREX mRNA (PMID 26923065)
- [Poly I-C co-treated with HU 211] results in decreased expression of NAA60 mRNA (PMID 26923065)
- [Poly I-C co-treated with HU 211] results in decreased expression of NAPB mRNA (PMID 26923065)
- [Poly I-C co-treated with HU 211] results in decreased expression of NAPEPLD mRNA (PMID 26923065)
- [Poly I-C co-treated with HU 211] results in decreased expression of NBEA mRNA (PMID 26923065)
- [Poly I-C co-treated with HU 211] results in decreased expression of NDST3 mRNA (PMID 26923065)
- [Poly I-C co-treated with HU 211] results in decreased expression of NECAB1 mRNA (PMID 26923065)
- [Poly I-C co-treated with HU 211] results in decreased expression of NLGN3 mRNA (PMID 26923065)
- [Poly I-C co-treated with HU 211] results in increased expression of NMU mRNA (PMID 26923065)
- Diclofenac promotes the reaction [Poly I-C results in increased expression of NOS2 mRNA] (PMID 23939143)
- [Poly I-C co-treated with HU 211] results in decreased expression of NRSN1 mRNA (PMID 26923065)
- [Poly I-C co-treated with HU 211] results in increased expression of NUF2 mRNA (PMID 26923065)
- [Poly I-C co-treated with HU 211] results in increased expression of OR4E1 mRNA (PMID 26923065)
- [Poly I-C co-treated with HU 211] results in decreased expression of PAK2 mRNA (PMID 26923065)
- [Poly I-C co-treated with HU 211] results in decreased expression of PARD6G mRNA (PMID 26923065)
- [Poly I-C co-treated with HU 211] results in decreased expression of PCMTD1 mRNA (PMID 26923065)
- [Poly I-C co-treated with HU 211] results in increased expression of PDAP1 mRNA (PMID 26923065)
- [Poly I-C co-treated with HU 211] results in decreased expression of PDCD6IP mRNA (PMID 26923065)
- [Poly I-C co-treated with HU 211] results in decreased expression of PDHA1L1 mRNA (PMID 26923065)
- [Poly I-C co-treated with HU 211] results in decreased expression of PGAM1-PS11 mRNA (PMID 26923065)
- [Poly I-C co-treated with HU 211] results in decreased expression of PHACTR1 mRNA (PMID 26923065)
- [Poly I-C co-treated with HU 211] results in increased expression of PHF7 mRNA (PMID 26923065)
- [Poly I-C co-treated with HU 211] results in decreased expression of PKIB mRNA (PMID 26923065)
- [Poly I-C co-treated with HU 211] results in decreased expression of PLCXD2 mRNA (PMID 26923065)
- [Poly I-C co-treated with HU 211] results in increased expression of PLEKHA8 mRNA (PMID 26923065)
- [Poly I-C co-treated with HU 211] results in decreased expression of PLPPR4 mRNA (PMID 26923065)
- [Poly I-C co-treated with HU 211] results in increased expression of PMVK mRNA (PMID 26923065)
- [Poly I-C co-treated with HU 211] results in decreased expression of PRKCI mRNA (PMID 26923065)
- [Poly I-C co-treated with HU 211] results in increased expression of PRODH2 mRNA (PMID 26923065)
- [Poly I-C co-treated with Cannabidiol] results in increased expression of PVALB protein (PMID 31326506)
- [Poly I-C co-treated with HU 211] results in decreased expression of RAC1 mRNA (PMID 26923065)
- [Poly I-C co-treated with HU 211] results in increased expression of RDM1 mRNA (PMID 26923065)
- [Poly I-C co-treated with HU 211] results in decreased expression of RIMBP2 mRNA (PMID 26923065)
- [Poly I-C co-treated with HU 211] results in decreased expression of RIMOC1 mRNA (PMID 26923065)
- [Poly I-C co-treated with HU 211] results in decreased expression of RNF141 mRNA (PMID 26923065)
- [Poly I-C co-treated with HU 211] results in increased expression of RPL31 mRNA (PMID 26923065)
- [Poly I-C co-treated with HU 211] results in increased expression of RPS6KB2 mRNA (PMID 26923065)
- [Poly I-C co-treated with HU 211] results in decreased expression of RTN4RL1 mRNA (PMID 26923065)
- [Poly I-C co-treated with HU 211] results in increased expression of S100A3 mRNA (PMID 26923065)
- [Poly I-C co-treated with HU 211] results in decreased expression of SEMA6D mRNA (PMID 26923065)
- [Poly I-C co-treated with HU 211] results in decreased expression of SEPTIN6 mRNA (PMID 26923065)
- [Poly I-C co-treated with HU 211] results in decreased expression of SGTB mRNA (PMID 26923065)
- [Poly I-C co-treated with HU 211] results in decreased expression of SH3RF1 mRNA (PMID 26923065)
- [Poly I-C co-treated with HU 211] results in decreased expression of SHROOM2 mRNA (PMID 26923065)
- [Poly I-C co-treated with HU 211] results in decreased expression of SIDT1 mRNA (PMID 26923065)
- [Poly I-C co-treated with HU 211] results in decreased expression of SLC14A1 mRNA (PMID 26923065)
- [Poly I-C co-treated with HU 211] results in decreased expression of SLC17A7 mRNA (PMID 26923065)
- [Poly I-C co-treated with HU 211] results in decreased expression of SLC25A12 mRNA (PMID 26923065)
- [Poly I-C co-treated with HU 211] results in decreased expression of SLC25A14 mRNA (PMID 26923065)
- [Poly I-C co-treated with HU 211] results in decreased expression of SLC2A13 mRNA (PMID 26923065)
- [Poly I-C co-treated with HU 211] results in decreased expression of SLC3A1 mRNA (PMID 26923065)
- [Poly I-C co-treated with HU 211] results in decreased expression of SLC4A10 mRNA (PMID 26923065)
- [Poly I-C co-treated with HU 211] results in decreased expression of SMARCD1 mRNA (PMID 26923065)
- [Poly I-C co-treated with HU 211] results in decreased expression of SNRK mRNA (PMID 26923065)
- [Poly I-C co-treated with HU 211] results in decreased expression of SRSF12 mRNA (PMID 26923065)
- [Poly I-C co-treated with HU 211] results in decreased expression of SRSF7 mRNA (PMID 26923065)
- [Poly I-C co-treated with HU 211] results in decreased expression of STXBP6 mRNA (PMID 26923065)
- [Poly I-C co-treated with HU 211] results in decreased expression of SVIP mRNA (PMID 26923065)
- [Poly I-C co-treated with HU 211] results in decreased expression of SYT11 mRNA (PMID 26923065)
- [Poly I-C co-treated with HU 211] results in decreased expression of TBC1D9 mRNA (PMID 26923065)
- [Poly I-C co-treated with HU 211] results in decreased expression of TECRL2 mRNA (PMID 26923065)
- [Poly I-C co-treated with HU 211] results in decreased expression of TERF2IP mRNA (PMID 26923065)
- [Poly I-C co-treated with HU 211] results in increased expression of TFB1M mRNA (PMID 26923065)
- [Poly I-C co-treated with HU 211] results in decreased expression of THY1 mRNA (PMID 26923065)
- [Poly I-C co-treated with HU 211] results in increased expression of TMEM266 mRNA (PMID 26923065)
- [Poly I-C co-treated with HU 211] results in increased expression of TMEM273 mRNA (PMID 26923065)
- [Poly I-C co-treated with HU 211] results in decreased expression of TMX1 mRNA (PMID 26923065)
- cyclohexyl carbamic acid 3'-carbamoylbiphenyl-3-yl ester inhibits the reaction [Poly I-C results in increased expression of TNF mRNA] (PMID 28726298)
- [Poly I-C co-treated with HU 211] results in decreased expression of TNKS2 mRNA (PMID 26923065)
- [Poly I-C co-treated with HU 211] results in decreased expression of TPD52 mRNA (PMID 26923065)
- [Poly I-C co-treated with HU 211] results in decreased expression of TRIM2 mRNA (PMID 26923065)
- [Poly I-C co-treated with HU 211] results in decreased expression of TSPYL5 mRNA (PMID 26923065)
- [Poly I-C co-treated with HU 211] results in decreased expression of TTC3 mRNA (PMID 26923065)
- [Poly I-C co-treated with HU 211] results in decreased expression of TWSG1 mRNA (PMID 26923065)
- Diclofenac inhibits the reaction [Poly I-C results in increased expression of TXN1 mRNA] (PMID 23939143)
- [Poly I-C co-treated with HU 211] results in decreased expression of UBL4A mRNA (PMID 26923065)
- [Poly I-C co-treated with HU 211] results in decreased expression of UBR1 mRNA (PMID 26923065)
- [Poly I-C co-treated with HU 211] results in decreased expression of USP32 mRNA (PMID 26923065)
- [Poly I-C co-treated with HU 211] results in decreased expression of VSNL1 mRNA (PMID 26923065)
- [Poly I-C co-treated with HU 211] results in decreased expression of WAC mRNA (PMID 26923065)
- [Poly I-C co-treated with HU 211] results in decreased expression of WDR47 mRNA (PMID 26923065)
- [Poly I-C co-treated with HU 211] results in decreased expression of ZBTB6 mRNA (PMID 26923065)
- [Poly I-C co-treated with HU 211] results in decreased expression of ZDHHC21 mRNA (PMID 26923065)
- [Poly I-C co-treated with HU 211] results in decreased expression of ZFP354C mRNA (PMID 26923065)
- [Poly I-C co-treated with HU 211] results in decreased expression of ZFP763 mRNA (PMID 26923065)
- [Poly I-C co-treated with HU 211] results in decreased expression of ZFP955A mRNA (PMID 26923065)

Effects on cell and tissue processes:
- Poly I-C affects C-5 methylation of cytosine, in Hippocampus (PMID 32843831)
- Poly I-C results in increased cannabinoid biosynthetic process, in Corpus Striatum (PMID 27317300)
- [Poly I-C results in increased cannabinoid biosynthetic process] which results in increased abundance of oleoylethanolamide, in Corpus Striatum (PMID 27317300)
- [Poly I-C results in increased cannabinoid biosynthetic process] which results in increased abundance of palmidrol, in Corpus Striatum (PMID 27317300)
- Poly I-C affects drinking behavior (PMID 31326506)
- Poly I-C affects histone H3-K9 acetylation, in Frontal Lobe (PMID 32843831)
- Poly I-C affects histone H3-K9 acetylation, in Hippocampus (PMID 32843831)
- Poly I-C affects memory (PMID 31326506)
- Poly I-C inhibits the reaction [Poly I-C affects memory] (PMID 31326506)
- Poly I-C results in increased positive regulation of microglial cell activation, in Corpus Striatum (PMID 27317300)
- Poly I-C affects social behavior (PMID 31326506)
- Poly I-C inhibits the reaction [Poly I-C affects social behavior] (PMID 31326506)
